Organism: Pseudomonas aeruginosa PAO1
Location: Cytoplasmic Membrane
General function: regulation of bacterial-type flagellum-dependent cell motility, bacterial-type flagellum-dependent swarming motility, negative regulation of single-species biofilm formation, protein secretion by the type III secretion system, positive regulation of protein secretion

Gene Ontology
Component: integral component of membrane
Process: regulation of bacterial-type flagellum-dependent cell motility; bacterial-type flagellum-dependent swarming motility; negative regulation of single-species biofilm formation; protein secretion by the type III secretion system; positive regulation of protein secretion

Protein: hypothetical protein (PA4857)